Pathway figure: Target gene set within Alzheimer’s disease environmental network
Paper: JEPETTO: a Cytoscape plugin for gene set enrichment and topological analysis based on interaction networks. Charles Winterhalter, et al. Bioinformatics. 2014 Apr 1;30(7):1029-1030. PMC3967109, F2
Possible Homo sapiens genes, matched automatically to the figure's text: PITX3, MMP17, APH1B, TMED10, METTL2B

Caption: Target gene set within Alzheimer’s disease environmental network. Grey nodes represent the input set, green the pathway and blue the overlap between them. Orange nodes represent the expansion. Interactions between the input set and added nodes are highlighted: edges to pathway nodes are green and edges to expansion nodes are orange
